FRAS1 mutation
KEGG variant 80144v1, Homo sapiens
Type: Loss of function
Gene: FRAS1  Fraser extracellular matrix complex subunit 1

## Variations
* mutations; OmimVar: 607830

## Networks
* Integrin signaling (nt06548)

## Diseases
* Fraser syndrome (H00687)

## References
* McGregor L et al. Fraser syndrome and mouse blebbed phenotype caused by mutations in FRAS1/Fras1 encoding a putative extracellular matrix protein. Nat Genet 34:203-8 (2003) doi:10.1038/ng1142
* Cavalcanti DP et al. Fraser and Ablepharon macrostomia phenotypes: concurrence in one family and association with mutated FRAS1. Am J Med Genet A 143A:241-7 (2007) doi:10.1002/ajmg.a.31426
